Llgl2 (MGI:MGI:1918843)
Organism: Mus musculus
Type: Gene Ontology causal activity model

Annotated activities:
- Llgl2 acts causally upstream of or within multicellular organism growth [mutant phenotype: PMID 21606200]
- Llgl2 acts causally upstream of or within labyrinthine layer blood vessel development [mutant phenotype: PMID 21606200]
- Llgl2 acts causally upstream of or within branching involved in labyrinthine layer morphogenesis [mutant phenotype: PMID 21606200]
- Llgl2 acts causally upstream of or within establishment or maintenance of polarity of embryonic epithelium [mutant phenotype: PMID 21606200]
- Llgl2 acts causally upstream of or within placenta development [mutant phenotype: PMID 21606200]
- Llgl2 acts causally upstream of or within post-embryonic development [mutant phenotype: PMID 21606200]